Chondroitin (cpd11670) in ModelSEED biochemistry

formula C28H40N2O23R2, charge -2, mass 381.0; SMILES *O[C@@H]1O[C@H](CO)[C@H](O)[C@H](O[C@@H]2O[C@H](C(=O)[O-])[C@@H](O[C@@H]3O[C@H](CO)[C@H](O)[C@H](O[C@@H]4O[C@H](C(=O)[O-])[C@@H](O*)[C@H](O)[C@H]4O)[C@H]3NC(C)=O)[C@H](O)[C@H]2O)[C@H]1NC(C)=O

Synonyms: Chondroitin-D-glucuronate

KEGG C00401, G11334; MetaCyc Chondroitins

Formed in:
- H+ [outside] + Chondroitin [outside] <=> H+ [inside] + Chondroitin [inside] (rxn12611)
Consumed in:
- 3-phosphoadenylylsulfate + Chondroitin <=> Adenosine 3-5-bisphosphate + H+ + Chondroitin 4-sulfate (rxn06114, EC 2.8.2.5)
- 3-phosphoadenylylsulfate + Chondroitin <=> Adenosine 3-5-bisphosphate + H+ + Chondroitin 6-sulfate (rxn06115, EC 2.8.2.17, 2.8.2.33)
- Chondroitin <=> 3 H+ + Dermatan (rxn06590, EC 5.1.3.19)
- Chondroitin <=> Dermatan (rxn39444)